# hsa-miR-7-5p

Organism: Homo sapiens
Source: miRTarBase
Content: experimentally tested microRNA to target interactions; genes are those of the organism named

Repressed targets with strong evidence (58):
- ABCC1 (ATP binding cassette subfamily C member 1 (ABCC1 blood group)): Luciferase reporter assay, Western blot (site TCTTACCAACATCTGGTCTTCCA, TCTTACCAACATCTGAGAGGAAG); Immunohistochemistry, Luciferase reporter assay, qRT-PCR; PMID 20099276, 26108539
- AR (androgen receptor): Immunoprecipitaion (IP), Luciferase reporter assay, qRT-PCR, Western blotting; PMID 33118329
- ARRB1 (arrestin beta 1): Luciferase reporter assay, Western blotting; PMID 32640511
- BAX (BCL2 associated X, apoptosis regulator): Luciferase reporter assay (site CAAAGAACGUUAAACUCUUCCAG, CAAAGAACGUUAAACUGAAGGAG); PMID 27158385
- BCL2 (BCL2 apoptosis regulator): GFP reporter assay, Luciferase reporter assay, qRT-PCR, Western blot, Reporter assay;Western blot;qRT-PCR;Other (site ACAACAAUUAACAGUCUUC); qRT-PCR, Western blot; PMID 21750649, 26464649
- BTG2 (BTG anti-proliferation factor 2): Sequencing, luciferasereporterassay, westernblotting, microarray; PMID 32945347
- CAPZA1 (capping actin protein of muscle Z-line subunit alpha 1): Microarray, Microarray;Other, luciferasereporterassay, qrt-pcr; PMID 31875904
- CCNE1 (cyclin E1): Flow, Luciferase reporter assay, qRT-PCR, Western blot (site cgaauggaagaguguuucuuccac, cgaauggaagaguguuagaagguc); qRT-PCR, Western blot; PMID 24370822, 27391479
- CDK4 (cyclin dependent kinase 4): Luciferase reporter assay, Western blotting, qRT-PCR, in vitro cullelar assays, RNA pull down assay (site UUUUUUUUUUAAUGUUUCUUCC); PMID 34719318
- CKAP4 (cytoskeleton associated protein 4): Microarray, Sequencing, Microarray;Other, luciferasereporterassay, westernblotting, qrt-pcr (site AGAUAUCUCUCACUUGUCUUCCA); PMID 32346440
- COXFA4 (cytochrome c oxidase associated subunit FA4): Western blot, Immunohistochemistry, Luciferase reporter assay, qRT-PCR (site GUCUUCCA); PMID 28325285
- CUL5 (cullin 5): Flow, GFP reporter assay, qRT-PCR, Western blot; PMID 24339204
- EGFR (epidermal growth factor receptor): real-time RT-PCR, Reporter assay, Western blot, Luciferase reporter assay, Reporter assay;Western blot;qRT-PCR;Other (site AGCACAAGCCACAAGTCTTCCA, GACTGACTTGTTTGTCTTCCA); Luciferase reporter assay, qRT-PCR, Western blot, Reporter assay;Western blot;qRT-PCR;Microarray;Other (site GAUUUUUACUUCAAUGGCUCUUCCA, AGGAGCACAAGCCACAAGUCUUCCA); Luciferase reporter assay; Luciferase reporter assay, Microarray, Western blot; Western blot (site GGAAGA GGAAGACU GUGUUU UGUU); Immunohistochemistry, In situ hybridization, qRT-PCR, Western blot; Luciferase reporter assay, Microarray, qRT-PCR, Western blot; Luciferase reporter assay, Microarray, qRT-PCR, Western blot (site UUUACUUCAAUGGGCUCUUCCAA, GAGCACAAGCCACAAGUCUUCCA); Flow, qRT-PCR, Western blot (site GAGCACAAGCCACAAGUCUUCCA, UUUACUUCAAUGGGC- -UCUUCCAA ); Luciferase reporter assay, qRT-PCR, Western blot (site GUCUUCCA); real-time RT-PCR, Reporter assay, Western blot, Luciferase reporter assay, qRT-PCR, Microarray, Other, Reporter assay;Western blot;qRT-PCR;Other, Reporter assay;Western blot;qRT-PCR;Microarray;Other, Immunohistochemistry, In situ hybridization, Flow; PMID 18483236, 19073608, 19029026, 19033458, 20864407, 22853714, 24816687, 23115635, 24573489, 23319046, 24134702, 25475098 and 3 more
- FOS (Fos proto-oncogene, AP-1 transcription factor subunit): ChIP-seq, Immunofluorescence, Immunohistochemistry, In situ hybridization, Luciferase reporter assay, Northern blot, qRT-PCR, Western blot (site 5'AGAGGAGAAACACAUCUUCCC3', 5'AGAGGAGAAACACAGAGGAAC3'); PMID 26261179
- GDF5 (growth differentiation factor 5): Luciferase reporter assay, qRT-PCR, Western blot (site GUCUUCC, CAGAAGG); PMID 27583982
- HELLS (helicase, lymphoid specific): Luciferase reporter assay (site TGCCAAGTTTATCAGTCTTCC); PMID 18823940
- HOXB3 (homeobox B3): Luciferase reporter assay (site gacgaggcAGAAAAGCACAu); PMID 22705304
- HOXB5 (homeobox B5): Immunohistochemistry, Luciferase reporter assay, qRT-PCR, Western blot; PMID 22768238
- IGF1R (insulin like growth factor 1 receptor): Flow, qRT-PCR, Western blot, Reporter assay;Other (site AUCUUCAGUAUCUUGGUCUUCCA, GACGGCUCGCUCCCCUCUUCCAG); Luciferase reporter assay; PMID 20819078, 22614005
- ILF2 (interleukin enhancer binding factor 2): qRT-PCR, Western blot; Microarray, Northern blot, qRT-PCR, Western blot; PMID 28259961, 27519414
- ILF3 (interleukin enhancer binding factor 3): Microarray, Northern blot, qRT-PCR, Western blot; PMID 27519414
- IRS1 (insulin receptor substrate 1): Western blot; PMID 18483236
- IRS2 (insulin receptor substrate 2): Reporter assay, Western blot, Reporter assay;Western blot; PMID 18483236
- KEAP1 (kelch like ECH associated protein 1): Luciferase reporter assay, qRT-PCR, Western blot (site ACAGCACUGCAAAUAACCCAUCUUCCG, GUGUGGAAAGAGC-AGGCUUCCA); PMID 26453926
- KLF4 (KLF transcription factor 4): Immunoblot, Luciferase reporter assay, qRT-PCR; Luciferase reporter assay, qRT-PCR, Western blot; Luciferase reporter assay, qRT-PCR, Western blot (site GUCUUGG, CAGAAGG); Luciferase reporter assay (site UUACUUUUCACACUGUCUUCCC, AAGGAAAAUCUAUAUUUGUCUUCCG); Luciferase reporter assay, qRT-PCR, Western blot (site UUUACUUUUCACACUGUCUUCCC, UUUACUUUUCACACUGACCCCCG); PMID 23384942, 24200387, 27431648, 26172296, 28239300
- KMT5A (lysine methyltransferase 5A): Luciferase reporter assay, Western blot; Microarray, Luciferase reporter assay, Western blot; PMID 23720754, 19073608
- LINC00240 (long independently transcribed non-coding RNA 240): Luciferase reporter assay, Western blotting, qRT-PCR (site CTTAAAAGGCTTTGCCTA); PMID 33422052
- MSH3 (mutS homolog 3): Immunohistochemistry, Luciferase reporter assay, qRT-PCR; PMID 26108539
- MTOR (mechanistic target of rapamycin kinase): Luciferase reporter assay, Western blotting, qRT-PCR (site AAAAGGUCU-GUCUUCCA); PMID 37745037
- NOTCH4 (notch receptor 4): Immunoprecipitaion (IP), Luciferase reporter assay, qRT-PCR, Western blotting; PMID 33118329
- PAK1 (p21 (RAC1) activated kinase 1): Luciferase reporter assay, Western blot (site TAAATAAATGTTTCTAGTCTTCCG); Luciferase reporter assay, qRT-PCR, Western blot; Luciferase reporter assay, Western blot, Other, Microarray; PMID 18922890, 27430434, 19935707
- PAX6 (paired box 6): Luciferase reporter assay; Luciferase reporter assay, Western blot,  (site AAAAUGUAAGUAUUUGUCUUCCC); Luciferase reporter assay, Western blot (site GUCUUCC); PMID 24185687, 25089088, 26135959
- PIK3CD (phosphatidylinositol-4,5-bisphosphate 3-kinase catalytic subunit delta): Luciferase reporter assay (site GAUUGUCACCCCAAGUCUUCCA, UUUUUUGAGAUGGGGUCUUCCU); qRT-PCR, Western blot; PMID 22234835, 27391479
- PIK3CG (phosphatidylinositol-4,5-bisphosphate 3-kinase catalytic subunit gamma): Luciferase reporter assay, Western blot (site GUCUUCC); PMID 24603851
- PIK3R3 (phosphoinositide-3-kinase regulatory subunit 3): ELISA, Luciferase reporter assay, qRT-PCR, Western blot (site UGAGAGCCAAUGUGUCUUCCA); PMID 23135998
- PSME3 (proteasome activator subunit 3): GFP reporter assay (site UGGCUUUUAUUCCUCUGUCUUCCAA); Immunohistochemistry, Luciferase reporter assay, qRT-PCR; FACS, Immunohistochemistry, Luciferase reporter assay, Microarray, qRT-PCR, Western blot (site gggagucaggaugcugucuuccc, gggagucaggaugcuguccgagc); PMID 23762407, 24281003, 24281414
- PTK2 (protein tyrosine kinase 2): Immunoblot, Immunohistochemistry, Luciferase reporter assay, qRT-PCR (site AGATGTTCTCTAGCCTTCCAC, AGATGTTCTCTAGCCAAGGAC); Luciferase reporter assay, qRT-PCR, Western blot (site A---GUCUUCC); Luciferase reporter assay (site CCCUUCCUUGUAUCUGUCUUCCC, CCCUUCCUUGUAUCUGACAUACC); Immunoblot, Immunohistochemistry, Luciferase reporter assay, qRT-PCR, Western blot (site AGAUAUCUCUCACUUGUCUUCCA); PMID 22876288, 27764812, 25785020, 31522588
- RAF1 (Raf-1 proto-oncogene, serine/threonine kinase): Luciferase reporter assay, Microarray, qRT-PCR, Western blot, Reporter assay;qRT-PCR;Microarray;Other (site CCCUCUCAGGGAGCAGUCUUCCA, UCAUGCUGAAUUUUGUCUUCCA); Luciferase reporter assay, Western blot (site GUCUUCC); Luciferase reporter assay, Microarray, qRT-PCR, Western blot, Other, Reporter assay;qRT-PCR;Microarray;Other, PAR-CLIP; PMID 19073608, 24603851, 19072608
- RAPGEF3 (Rap guanine nucleotide exchange factor 3): Luciferase reporter assay, Western blotting, qRT-PCR (site UGUUGUUUUAGUGAUCAGAAGGU); PMID 33553184
- REL (REL proto-oncogene, NF-kB subunit): Luciferase reporter assay, qRT-PCR, Western blot (site CCCAACUUUGUGGAUGUCUUCCU, AAAGCCUUAUCAAGUGUCUUCCU); PMID 27203220
- RELA (RELA proto-oncogene, NF-kB subunit): qRT-PCR, Western blot (site AAGCCUUAUCAAGUGUCUUCCA); ChIP-seq, Immunofluorescence, Immunohistochemistry, In situ hybridization, Luciferase reporter assay, Northern blot, qRT-PCR, Western blot (site 5'CCAACUUUGUGGAUGUCUUCCU3', 5'CCAACUUUGUGGAUGGAAGACU3'); qRT-PCR, Western blot; Sequencing, Microarray, PAR-CLIP, qRT-PCR, Western blot, ChIP-seq, Immunofluorescence, Immunohistochemistry, In situ hybridization, Luciferase reporter assay, Northern blot; Luciferase reporter assay, Western blotting, qRT-PCR, Immunohistochemistry (IHC), Flow cytometry (site aaAGCCUUAUCAAGUGUCUUCCa); PMID 25232110, 26261179, 25814668, 27203220, 35510522
- RGS5 (regulator of G protein signaling 5): Luciferase reporter assay; PMID 25810883
- RNF183 (ring finger protein 183): Luciferase reporter assay, qRT-PCR, Western blot, Immunofluorescence, Immunohistochemistry; PMID 26818663
- SERPINB5 (serpin family B member 5): Immunoprecipitaion, Luciferase reporter assay, Microarray, qRT-PCR, Western blot (site 5'GUUGGCAGAAAUACAGUCUUCCA3', 5'GTTGGCAGAAATACACGGCCGGC3'); ChIP-seq, Immunohistochemistry, Luciferase reporter assay, qRT-PCR, Western blot; PMID 26296971, 27409165
- SIRT2 (sirtuin 2): Luciferase reporter assay (site CCCAGAACUUUUAACUCUUCCAG, CCCAGAACUUUUAACUGAAGGAG); PMID 27158385
- SKP2 (S-phase kinase associated protein 2): GFP reporter assay (site AAGCGAAAUUUGAGCCAACUCUUCCAA); PMID 23762407
- SLC7A5 (solute carrier family 7 member 5): Immunofluorescence, Luciferase reporter assay, qRT-PCR, Western blot, Immunoprecipitation (site CCTGCATGGTGAAGTCTTCCC); PMID 19892711
- SMARCD1 (SWI/SNF related BAF chromatin remodeling complex subunit D1): Luciferase reporter assay, qRT-PCR, Western blot (site GUCUUCC, UCUUCCA); PMID 26542803
- SNCA (synuclein alpha): qRT-PCR, Luciferase reporter assay, Western blot (site ACAGUGUAUCUGAAGUCUUCCA); Immunocytochemistry, Luciferase reporter assay, qRT-PCR, Western blot (site UUACAGUGUAUCUCGAAGUCUUCCAUCAGCAGUGAUUGAA); PMID 19628698, 20106983
- SP1 (Sp1 transcription factor): ChIP-seq, Immunofluorescence, Luciferase reporter assay, qRT-PCR, Western blotting; ChIP-seq, Immunofluorescence, Luciferase reporter assay, qRT-PCR, Western blotting (site GACUUUGGUACUGCUGUCUUCCA); Luciferase reporter assay (site GACUUUGGUACUGUCUUCCA); PMID 32402941, 37232358
- SRSF1 (serine and arginine rich splicing factor 1): qRT-PCR, Luciferase reporter assay, Western blot, Northern blot (site UAAAUACAAAAUGCUUCUUCCAA); qRT-PCR, Luciferase reporter assay, Western blot, Northern blot, Other, rna-seq (site UAAAUACAAAAUGCUUCUUCCAA); PMID 20385090, 33565360
- TET2 (tet methylcytosine dioxygenase 2): Luciferase reporter assay; PMID 24120864
- TGFB2 (transforming growth factor beta 2): Luciferase reporter assay, qRT-PCR, RNA-seq, Western blotting; PMID 33100909
- UBE2A (ubiquitin conjugating enzyme E2 A): Luciferase reporter assay; PMID 27929395
- VDAC1 (voltage dependent anion channel 1): Luciferase reporter assay (site GGGUACAUUUUAGAGUCUUCCA, GGGUACAUUUUAGAGUCUAGCA); PMID 26801612
- XIAP (X-linked inhibitor of apoptosis): qRT-PCR, Western blot (site AAAAUAUGUCUCAGAUCUUCCAA, AAAAUAUGUCUCAGAUGAAGGAA); PMID 23742934
- XRCC2 (X-ray repair cross complementing 2): Luciferase reporter assay, qRT-PCR, Western blot (site UUGGGUUCAAGUGAUUCUUCCAC); PMID 24570594
- YY1 (YY1 transcription factor): Luciferase reporter assay, Western blot (site TCGACCACGGGAAGCATCTTCCA, TCGACCACGGGAAGCACACCTTA); PMID 23208495

Weak evidence from CLASH, PMID 23622248 (21):
- ZNF507 (zinc finger protein 507)
- C3orf38 (chromosome 3 open reading frame 38)
- XRCC5 (X-ray repair cross complementing 5)
- TMED2 (transmembrane p24 trafficking protein 2)
- SNX29 (sorting nexin 29)
- KPNB1 (karyopherin subunit beta 1)
- TAF4 (TATA-box binding protein associated factor 4)
- RBM17 (RNA binding motif protein 17)
- TOP2A (DNA topoisomerase II alpha)
- EIF3L (eukaryotic translation initiation factor 3 subunit L)
- RWDD1 (RWD domain containing 1)
- RPS3A (ribosomal protein S3A)
- PNISR (PNN interacting serine and arginine rich protein)
- ST3GAL5 (ST3 beta-galactoside alpha-2,3-sialyltransferase 5)
- UNC119 (unc-119 lipid binding chaperone)
- RALA (RAS like proto-oncogene A)
- MOCS3 (molybdenum cofactor synthesis 3)
- E2F2 (E2F transcription factor 2)
- PHF10 (PHD finger protein 10)
- NAV1 (neuron navigator 1)
- DDI2 (DDI proteasomal shuttling factor 2)

Weak evidence from HITS-CLIP, PMID 19536157 (3):
CKS2 FAM9C HAP1

Weak evidence from HITS-CLIP, PMID 23313552 (3):
ARHGEF12 TFRC UBE2Z

Weak evidence from HITS-CLIP, PMID 23824327 (2):
PACS1 CHCHD5

Weak evidence from HITS-CLIP, PMID 27418678 (2):
ACTC1, DUSP18

Weak evidence from HITS-CLIP, PMID 28735896 (1):
- MYH15 (myosin heavy chain 15)

Weak evidence from Microarray, Microarray;Other, PMID 19073608 (4):
ARF4, CNN3, CNOT8, PFN2

Weak evidence from Microarray, PMID 17612493 (102):
ACOT4 ACTN2 ACVR1B ADAMTS17 ALDH1A3 ALDH3B2 ANKRD31 APLP2 ARG1 ASB2 ATF7IP2 BMPR2 C10orf105 C17orf78 C1orf21 C5orf22 CACNG5 CAGE1 CALU CHD9 CHRNA2 CLEC4G CPNE2 DEFA5 DOCK5
DRC2 DSC2 EHD1 EIF4E EIF5A2 FGF1 GDNF GFRA1 GLDN GLS GLT8D2 GPR19 HOXC12 HTRA4 IDE IGSF8 IL12RB2 IL21R KCNK13 KIF16B KRTAP11-1 KRTAP4-2 LCE1E LITAF LUC7L2
LYPD3 MAP1B MAS1L MS4A4A NR1H2 OAS2 OR1A1 OSBPL11 PARP11 PDE4D PDGFC PIGH PITPNC1 PLEKHB1 PMP2 PRDM8 PTAR1 RBSN RCC2 RDH16 RIOX2 RNF128 RYK SAMSN1 SCARB2
SERTAD4 SLC26A3 SLC39A11 SOCS2 SP7 SSX1 TAF1 TAGLN TCL1B TFPI TMEM38B TMEM81 TMEM97 TNP1 TPGS2 TRMT13 TRPA1 TUSC2 UBQLN4 VAMP8 VPS26A WNT8B ZFAND4 ZNF264 ZNF365
ZNF555 ZNF625

Weak evidence from Microarray, PMID 19073608 (180):
SDHC, RUSC1, GLO1, CDC25B, AKR7A2, MEPCE, CALM3, FLNA, GBF1, ALG3, SNAP29, GIT1, LAMC2, ZP3, TTLL12, KRT80, ADO, CXCL5, VPS4A, DCAF17, GINS1, HPCAL1, DUSP23, SQSTM1, CLN3,
CDC42EP4, CANT1, MGLL, PAPPA, SERP1, ADCY9, CASP9, TSKU, KCNJ14, TNFAIP2, SSU72, PMEPA1, ZDHHC3, PCED1B, JADE3, PIK3CB, NCEH1, SCAMP2, PLPP3, ENTPD6, ZNF655, POLE3, EFHD2, CFLAR, HSPBP1,
RAB11FIP5, TRIM47, MARCKSL1, KCNH2, UBE3C, EIF4EBP2, SIGMAR1, C11orf24, IGSF3, TMEM43, EXOSC2, FAM89B, COMMD7, EIF2AK1, SHISA5, RHBDF2, TRIM14, ANXA11, CORO6, TBC1D2B, RFFL, HDLBP, CAPN15, MIF4GD, AUP1,
KRTAP4-7, EHD3, UBE2R2, SLC75A1, BCKDK, CYB561A3, MATR3, PPRC1, KIF24, BCCIP, ATP1B3, ATF5, CTDSP1, KRT7, TIMM50, POLR2E, LYPLA2, PRRT3, TMED10, RSPRY1, AGK, CDC37, MRPL10, ALDH3A2, AP1M1,
HECTD3, SH3BP4, SZRD1, LANCL1, SUSD6, SULT1C2, SGPL1, NBL1, DTYMK, CHAMP1, SNAPIN, HMGN4, SLC71A2, SLC52A2, NUDCD3, XPR1, DNAJC5, USP31, MAP2K2, TMEM134, ARMC10, MICALL1, WFS1, DBNL, CRTAP,
AP3M1, VPS13D, CAMK2D, WASF2, PPP2R1B, MPDU1, TGM2, RPL15, WDR45, SRM, UHRF1, NDC1, PLEC, AGPAT1, GALNT2, DUS1L, SLC35A5, DCAF7, MYEOV, EXOC3, ZYX, POLE4, RSU1, NDFIP2, GRAMD1A,
THAP12, DAZAP2, IGFBP4, TRIM8, LRRC59, PLEKHH1, GJC1, TCOF1, PHC2, ROR1, RNF114, TAPBP, CRTC3, IFNE, TSEN34, SLC25A15, TGOLN2, GPAA1, HPS6, LGALS3BP, SLC25A39, CAV1, EIF2S3, TSN, TMEM69,
BCL9L, SLC61A1, NXT2, SUPT4H1, RPS19BP1

Weak evidence from Microarray, PMID 22995316 (1):
TPP1

Weak evidence from PAR-CLIP, PMID 20371350 (63):
- SLC67A2 (solute carrier family 67 member 2)
- MYLK (myosin light chain kinase)
- ANGPTL3 (angiopoietin like 3)
- POGK (pogo transposable element derived with KRAB domain)
- STK11 (serine/threonine kinase 11)
- IGFBP5 (insulin like growth factor binding protein 5)
- ENSA (endosulfine alpha)
- RPRD2 (regulation of nuclear pre-mRNA domain containing 2)
- SLPI (secretory leukocyte peptidase inhibitor)
- CFAP418 (cilia and flagella associated protein 418)
- RBM23 (RNA binding motif protein 23)
- PPIP5K2 (diphosphoinositol pentakisphosphate kinase 2)
- KCNJ10 (potassium inwardly rectifying channel subfamily J member 10)
- NREP (neuronal regeneration related protein)
- SMIM9 (small integral membrane protein 9)
- SLC35G1 (solute carrier family 35 member G1)
- LLPH (LLP homolog, long-term synaptic facilitation factor)
- SULT1B1 (sulfotransferase family 1B member 1)
- DNAJC10 (DnaJ heat shock protein family (Hsp40) member C10)
- SPTY2D1 (SPT2 chromatin protein domain containing 1)
- KIF5B (kinesin family member 5B)
- LSM12 (LSM12 homolog)
- UBXN2B (UBX domain protein 2B)
- ATXN1 (ataxin 1)
- LCE1B (late cornified envelope 1B)
- PA2G4 (proliferation-associated 2G4)
- TAF8 (TATA-box binding protein associated factor 8)
- SRPK1 (SRSF protein kinase 1)
- SIGLEC14 (sialic acid binding Ig like lectin 14)
- SLFN11 (schlafen family member 11)
- CHORDC1 (cysteine and histidine rich domain containing 1)
- TMEM236 (transmembrane protein 236)
- FAM114A1 (family with sequence similarity 114 member A1)
- ANKRD36 (ankyrin repeat domain 36)
- ERCC8 (ERCC excision repair 8, CSA ubiquitin ligase complex subunit)
- SLC5A3 (solute carrier family 5 member 3)
- ZXDA (zinc finger X-linked duplicated A)
- AKT3 (AKT serine/threonine kinase 3)
- LSM3 (LSM3 homolog, U6 small nuclear RNA and mRNA degradation associated)
- SEMA6D (semaphorin 6D)
- PRDM6 (PR/SET domain 6)
- PLAGL2 (PLAG1 like zinc finger 2)
- ZNF557 (zinc finger protein 557)
- HRH2 (histamine receptor H2)
- ALG14 (ALG14 UDP-N-acetylglucosaminyltransferase subunit)
- LDHD (lactate dehydrogenase D)
- RBPJ (recombination signal binding protein for immunoglobulin kappa J region)
- KPNA6 (karyopherin subunit alpha 6)
- RAD54L2 (RAD54 like 2)
- GOLPH3L (golgi phosphoprotein 3 like)
- BCL2L12 (BCL2 like 12)
- ZCCHC14 (zinc finger CCHC-type containing 14)
- FXR1 (FMR1 autosomal homolog 1)
- POTED (POTE ankyrin domain family member D)
- RNF11 (ring finger protein 11)
- TMEM98 (transmembrane protein 98)
- CACNG7 (calcium voltage-gated channel auxiliary subunit gamma 7)
- TM2D2 (TM2 domain containing 2)
- ATXN3 (ataxin 3)
- SOD2 (superoxide dismutase 2)
- CNNM4 (cyclin and CBS domain divalent metal cation transport mediator 4)
- CNTNAP2 (contactin associated protein 2)
- OPA3 (outer mitochondrial membrane lipid metabolism regulator OPA3)

Weak evidence from PAR-CLIP, PMID 21572407 (13):
- AKAP11 (A-kinase anchoring protein 11)
- CCNT2 (cyclin T2)
- DHCR7 (7-dehydrocholesterol reductase)
- FYCO1 (FYVE and coiled-coil domain autophagy adaptor 1)
- GATA6 (GATA binding protein 6)
- GGCX (gamma-glutamyl carboxylase)
- KIAA1143 (KIAA1143)
- PARP1 (poly(ADP-ribose) polymerase 1)
- PURB (purine rich element binding protein B)
- RAB5IF (RAB5 interacting factor)
- TNRC6A (trinucleotide repeat containing adaptor 6A)
- ZC3H4 (zinc finger CCCH-type containing 4)
- ZNF275 (zinc finger protein 275)

Weak evidence from PAR-CLIP, PMID 22012620 (7):
- CASP16P (caspase 16, pseudogene)
- ENPP6 (ectonucleotide pyrophosphatase/phosphodiesterase 6)
- GALNT3 (polypeptide N-acetylgalactosaminyltransferase 3)
- MINDY2 (MINDY lysine 48 deubiquitinase 2)
- RAB32 (RAB32, member RAS oncogene family)
- TANGO2 (transport and golgi organization 2 homolog)
- UBE2D4 (ubiquitin conjugating enzyme E2 D4)

Weak evidence from PAR-CLIP, PMID 22100165 (3):
AKAP1 RBMS3 TLR4

Weak evidence from PAR-CLIP, PMID 23446348 (8):
FICD, FOXK2, BTLA, SEPTIN2, PNMA2, CRIM1, CRKL, NIPAL3

Weak evidence from PAR-CLIP, PMID 23592263 (26):
ALG9, ARMCX6, ASXL1, BCAT1, CANX, CAPZB, CBS, CBX7, DNALI1, EMID1, FBLN5, GATAD2B, GPR20, GRIN2D, ICOSLG, IDH3A, MPLKIP, NACC1, NCR3LG1, NRAS, PPP1R11, RHOXF2B, SSPN, TIMCC, YOD1,
ZIC5

Weak evidence from PAR-CLIP, PMID 24398324 (11):
DNTTIP2, ZBTB22, TJAP1, NSD1, ZNF106, INTU, ATG9A, SDE2, SPTSSB, SLC29A2, TMEM106B

Weak evidence from PAR-CLIP, PMID 26701625 (21):
- CHP1 (calcineurin like EF-hand protein 1)
- CRCP (CGRP receptor component)
- GAN (gigaxonin)
- GNA12 (G protein subunit alpha 12)
- LHX6 (LIM homeobox 6)
- LMNB2 (lamin B2)
- LUZP1 (leucine zipper protein 1)
- MAZ (MYC associated zinc finger protein)
- MEF2D (myocyte enhancer factor 2D)
- MIER2 (MIER family member 2)
- RAB3A (RAB3A, member RAS oncogene family)
- REXO1 (RNA exonuclease 1 homolog)
- SECISBP2L (SECIS binding protein 2 like)
- SETD7 (SET domain containing 7, histone lysine methyltransferase)
- SLC25A23 (solute carrier family 25 member 23)
- SLIT3 (slit guidance ligand 3)
- SURF6 (surfeit 6)
- TEX261 (testis expressed 261)
- TRIR (telomerase RNA component interacting RNase)
- YARS1 (tyrosyl-tRNA synthetase 1)
- ZNF385A (zinc finger protein 385A)

Weak evidence from PAR-CLIP, PMID 27292025 (4):
- MRAS (muscle RAS oncogene homolog)
- IPO7 (importin 7)
- PNPLA7 (patatin like domain 7, lysophospholipase)
- UNC5CL (unc-5 family C-terminal like)

Weak evidence from Sequencing, PAR-CLIP, PMID 20371350 (3):
- PPIF (peptidylprolyl isomerase F)
- RRAS2 (RAS related 2)
- SLC6A9 (solute carrier family 6 member 9)

Weak evidence from Sequencing, PMID 20371350 (48):
- DCAF12 (DDB1 and CUL4 associated factor 12)
- TNRC6B (trinucleotide repeat containing adaptor 6B)
- LRP6 (LDL receptor related protein 6)
- FRS2 (fibroblast growth factor receptor substrate 2)
- ZNF805 (zinc finger protein 805)
- SPATA2 (spermatogenesis associated 2)
- STK40 (serine/threonine kinase 40)
- OSBPL8 (oxysterol binding protein like 8)
- CRLS1 (cardiolipin synthase 1)
- HOXA3 (homeobox A3)
- TRAM2 (translocation associated membrane protein 2)
- GRB2 (growth factor receptor bound protein 2)
- COLEC12 (collectin subfamily member 12)
- DNAJC11 (DnaJ heat shock protein family (Hsp40) member C11)
- DCTD (dCMP deaminase)
- SLC25A37 (solute carrier family 25 member 37)
- ZNF460 (zinc finger protein 460)
- HNRNPU (heterogeneous nuclear ribonucleoprotein U)
- C19orf12 (chromosome 19 open reading frame 12)
- SERTAD3 (SERTA domain containing 3)
- FNDC4 (fibronectin type III domain containing 4)
- ARL15 (ARF like GTPase 15)
- CLK3 (CDC like kinase 3)
- PDIA3 (protein disulfide isomerase family A member 3)
- PTK7 (protein tyrosine kinase 7 (inactive))
- CAPN2 (calpain 2)
- GTF3C5 (general transcription factor IIIC subunit 5)
- PRDX1 (peroxiredoxin 1)
- SLC25A44 (solute carrier family 25 member 44)
- SETD1B (SET domain containing 1B, histone lysine methyltransferase)
- SERTAD2 (SERTA domain containing 2)
- DNAJC27 (DnaJ heat shock protein family (Hsp40) member C27)
- PTP4A2 (protein tyrosine phosphatase 4A2)
- ERI2 (ERI1 exoribonuclease family member 2)
- NRSN2 (neurensin 2)
- NFYA (nuclear transcription factor Y subunit alpha)
- GRINA (glutamate ionotropic receptor NMDA type subunit associated protein 1)
- ZNF436 (zinc finger protein 436)
- PALS1 (protein associated with LIN7 1, MAGUK p55 family member)
- RNF38 (ring finger protein 38)
- TSC22D4 (TSC22 domain family member 4)
- MAPK9 (mitogen-activated protein kinase 9)
- RNF41 (ring finger protein 41)
- HYCC2 (hyccin PI4KA lipid kinase complex subunit 2)
- FADD (Fas associated via death domain)
- SRGAP2 (SLIT-ROBO Rho GTPase activating protein 2)
- JPH1 (junctophilin 1)
- TMUB2 (transmembrane and ubiquitin like domain containing 2)

Weak evidence from qRT-PCR, PMID 24707474 (3):
JARID2 MYC GFI1
